RGC1, Rgc1p (Saccharomyces cerevisiae S288c)
============================================

Lipid-related gene in the LIPID MAPS Proteome Database (LMP007039). Gene ID 856231. UniProt Q06108.

Synonyms: -
GO process: cell cycle (IEA); positive regulation of glycerol transport (IMP)
GO component: cytoplasm (IEA)
Domains: Pleckstrin homology domain; Pleckstrin homology-like domain